ILF3-PA2G4 complex
Homo sapiens, CORUM

3'UTRs of MHCII mRNAs bind the ILF3-PA2G4 complex. The ILF3-PA2G4 complex plays a role in regulating the expression of HLA-DRA, HLA-DRB1 and HLA-DQA1.

Synonyms: DRBP76-EBP1 complex
Functions: mRNA binding; regulation of gene expression
Cell line: Raji cells
Purification: affinity chromatography technology; ion exchange chromatography; electrophoretic mobility supershift assay
Reference: PMID 21624892

Subunits (2):
- ILF3 (interleukin enhancer binding factor 3): Interleukin enhancer-binding factor 3
- PA2G4 (proliferation-associated 2G4): Proliferation-associated protein 2G4
